MNXR149128: Gal-beta1->3GalNAc-beta1->4Gal-beta1->4Glc-beta1->1'Cer (GA1) galactohydrolase

Reaction: a ganglioside GA1 (d18:1(4E)) + H2O = a ganglioside GA2 (d18:1(4E)) + D-galactose
Not balanced or not checked.
Compounds:
- a ganglioside GA1 (d18:1(4E)) (MNXM1104127; chebi:27938), C45H79N2O23*, charge 0, SMILES [*]C(=O)N[C@@H](CO[C@@H]1O[C@H](CO)[C@@H](O[C@@H]2O[C@H](CO)[C@H](O[C@@H]3O[C@H](CO)[C@H](O)[C@H](O[C@@H]4O[C@H](CO)[C@H](O)[C@H](O)[C@H]4O)[C@H]3NC(C)=O)[C@H](O)[C@H]2O)[C@H](O)[C@H]1O)[C@H](O)/C=C/CCCCCCCCCCCCC
- H2O (WATER; mnx:WATER), H2O, charge 0, SMILES [H]O[H]
- a ganglioside GA2 (d18:1(4E)) (MNXM1104129; chebi:27731), C39H69N2O18*, charge 0, SMILES [*]C(=O)N[C@@H](CO[C@@H]1O[C@H](CO)[C@@H](O[C@@H]2O[C@H](CO)[C@H](O[C@@H]3O[C@H](CO)[C@H](O)[C@H](O)[C@H]3NC(C)=O)[C@H](O)[C@H]2O)[C@H](O)[C@H]1O)[C@H](O)/C=C/CCCCCCCCCCCCC
- D-galactose (MNXM1108176; chebi:4139), C6H12O6, charge 0, SMILES OC[C@H]1OC(O)[C@H](O)[C@@H](O)[C@H]1O
EC numbers: 3.2.1.23 (beta-galactosidase)

The same reaction in each source database:
- KEGG R05112 (Gal-beta1->3GalNAc-beta1->4Gal-beta1->4Glc-beta1->1'Cer (GA1) galactohydrolase): GA1 + H2O <=> GA2 + D-Galactose
- ModelSEED rxn03462 (Gal-beta1->3GalNAc-beta1->4Gal-beta1->4Glc-beta1->1'Cer galactohydrolase; Gal-beta1->3GalNAc-beta1->4Gal-beta1->4Glc-beta1->1'Cer; R05112): H2O + CPD-19631 = Galactose + GA2
